formate to trimethylamine N-oxide electron transfer

Organisms with evidence: Escherichia coli K-12, Escherichia coli str. K-12 substr. MG1655
Source: MetaCyc

Reactions in order:
1. a menaquinone + 2 H+ + formate [out] => a menaquinol + CO2 [out] + H+ [out] (EC 1.17.5.3; FORMATEDEHYDROG-RXN)
   enzyme: formate dehydrogenase N [Escherichia coli], encoded by fdnG (b1474) + fdnH (b1475) + fdnI (b1476); cofactors: a [4Fe-4S] iron-sulfur cluster, protoheme, bis(guanylyl molybdopterin) cofactor; inhibited by iodoacetamide, azide, p-hydroxymercuribenzoate, hydrogen cyanide, oxygen
   enzyme: formate dehydrogenase [Escherichia coli], encoded by fdoG (b3894) + fdoH (b3893) + fdoI (b3892); cofactors: bis(guanylyl molybdopterin) cofactor
2. trimethylamine N-oxide [out] + H+ [out] + a menaquinol => H2O [out] + trimethylamine [out] + a menaquinone (EC 1.7.2.3; RXN0-5264)
   enzyme: menaquinol:trimethylamine N-oxide oxidoreductase [Escherichia coli], encoded by torC (b0996) + torA (b0997); cofactors: bis(guanylyl molybdopterin) cofactor, heme c; located in cell wall (sensu Gram-negative Bacteria), periplasm (sensu Gram-negative Bacteria), inner membrane (sensu Gram-negative Bacteria)

Genes (8): fdnG, fdnH, fdnI, fdoG, fdoH, fdoI, torC, torA

Identifier: PWY0-1355
Pathway class: Anaerobic Respiration; Electron Transfer Chains
Expected taxonomic range: Bacteria
Key reactions: formate dehydrogenase (menaquinone); Trimethylamine-N-oxide reductase (menaquinone)
